Pathway figure: Working model for the mechanism of quercetin on HCC
Paper: Quercetin Induces Apoptosis Through Downregulating P4HA2 and Inhibiting the PI3K/Akt/mTOR Axis in Hepatocellular Carcinoma Cells: An In Vitro Study. Junli Zhang, et al. Cancer Rep (Hoboken). 2025 May;8(5). PMC12065022, F7
Possible Homo sapiens genes, matched automatically to the figure's text: P4HA2, MTOR, BAX

Caption: A working model for the mechanism of quercetin on HCC. Quercetin induces caspase‐dependent cell apoptosis and inhibits the proliferation of HCC cells. Furthermore, Quercetin can significantly reduce the expression of P4HA2, and downregulating P4HA2 expression significantly enhances the anti‐tumor effect of quercetin. In addition, inhibition of the PI3K/Akt/mTOR pathway plays a crucial role in quercetin‐induced apoptosis. In the upstream, quercetin‐induced upregulation of P4HA2 inhibits the activation of the PI3K/Akt/mTOR pathway. Altogether, quercetin induces HCC cell apoptosis by downregulating P4HA2 and inhibiting PI3K/Akt/mTOR, suggesting that Quercetin has excellent potential as a new strategy for treating HCC
